Yeast extract (cpd30703) in ModelSEED biochemistry

Formed in:
- Yeast extract [inside] <=> Yeast extract [outside] (rxn39127)